MNXR159723: reaction in the MetaNetX namespace

Reaction: (6S)-5-formyl-5,6,7,8-tetrahydrofolate + 5-MeOT + H2O = 3-(2-Aminoethyl)-1H-indol-5-ol + (6S)-5-methyl-5,6,7,8-tetrahydrofolate
Not balanced or not checked.
Compounds:
- (6S)-5-formyl-5,6,7,8-tetrahydrofolate (MNXM1091982; chebi:57457), C20H21N7O7, charge -2, SMILES NC1=NC2=C(C(=O)N1)N(C=O)[C@@H](CNC1=CC=C(C(=O)N[C@@H](CCC(=O)[O-])C(=O)[O-])C=C1)CN2
- 5-MeOT (MNXM1093390; biggM:mot)
- H2O (WATER; mnx:WATER), H2O, charge 0, SMILES [H]O[H]
- 3-(2-Aminoethyl)-1H-indol-5-ol (MNXM1092524; biggM:aeioh)
- (6S)-5-methyl-5,6,7,8-tetrahydrofolate (MNXM1363963; chebi:18608), C20H23N7O6, charge -2, SMILES CN1C2=C(N=C(N)NC2=O)NC[C@@H]1CNC1=CC=C(C(=O)N[C@@H](CCC(=O)[O-])C(=O)[O-])C=C1

The same reaction in each source database:
- BiGG MTFF: 5-Formyltetrahydrofolate + H2O H2O + 5-MeOT = 5-Methyltetrahydrofolate + 3-(2-Aminoethyl)-1H-indol-5-ol
